Compound: Alanopine
KEGG compound C03210
Also called: 2,2'-Iminodipropanoate; meso-N-(1-Carboxyethyl)-alanine

Properties
Formula: C6H11NO4
Exact mass: 161.0688
Mol weight: 161.16

Reactions
Alanopine + NAD+ + H2O <=> L-Alanine + Pyruvate + NADH + H+ (R00398, EC 1.5.1.17)

Cross-references
PubChem: 6085
ChEBI: 17560 37028 857
NIKKAJI: J1.253.695J
